Automatic matches of the figure's words to Homo sapiens gene names (unchecked): IGF1, IGF2, IGF1R, IRS1

Caption: The insulin-like growth factor 1 receptor (IGF-1R), a transmembrane receptor tyrosine kinase, is activated by its cognate ligands, insulin-like growth factor-1 (IGF-1) and -2 (IGF-2), resulting in receptor auto-transphosphorylation and signaling cascades that progress through the IRS-l/PI3K/AKT and MAPK pathways. Stimulation of both pathways ultimately leads to various cancer promoting phenotypes including cellular proliferation, survival, invasion, metastasis and angiogenesis. Specific IGF-1R mediated activation of the PI3K/AKT pathway results in a pro-survival signal that has been shown to promote resistance to both chemotherapy-induced apoptosis or to molecular targeted therapies (Target X).
Paper: Modulation of Insulin-Like Growth Factor-1 Receptor and its Signaling Network for the Treatment of Cancer: Current Status and Future Perspectives. Meizhong Jin, et al. Oncol Rev. 2013 Apr 22;7(1):e3. PMC4419619, F1
Pathway figure: Modulation of Insulin-Like Growth Factor-1 Receptor and its Signaling Network for the Treatment of Cancer: Current Status and Future Perspectives
